Pathway figure: Schematic summary of the Wnt signaling derangements and the different traits of metabolic syndrome
Paper: The interplay of Canonical and Non-canonical Wnt Signaling in Metabolic Syndrome. Maen D. Abou Ziki, et al. Nutr Res. ;70:18-25. PMC6320319, F1
Possible Homo sapiens genes, matched automatically to the figure's text: RHOA, ROCK2, TCF7L2, ATIC, SP1, TG, LRP6

Caption: Schematic summary of the Wnt signaling derangements and the different traits of metabolic syndrome. The canonical Wnt pathway is activated when Wnt ligand binds to the Frizzeled (FZD) receptor and the LRP6 co-receptor, this in turn activates LDL uptake through Clathrin mediated endocytosis. Canonical Wnt also activates TCF7L2 transcription factor that inhibits LDL and triglyceride (TG) synthesis and excretion. In addition, TCF7L2 leads to increased glucose uptake via the insulin receptor (IR) and inhibition of vascular smooth muscle cell (VSMC) proliferation, and inhibition non-alcoholic fatty liver disease (NAFLD) via inhibiting hepatic insulin growth factor (IGF) expression. Activation of the canonical Wnt pathway reduces NAFLD and hepatic fibrosis also via inhibition of TGF-β. Interestingly the canonical and non-canonical Wnt pathways reciprocally inhibit each other. Non-canonical Wnt is activated via binding of Wnt ligand to the FZD receptor and RYK/ROR co-receptor.
